# FZD1
Type: protein
Organism: Homo sapiens
Identifier: Q9UP38
Protein name: Frizzled-1

Targets:
FZD1 down-regulates CEBPA (indirect). PMID 10937998
FZD1 down-regulates PPARG (indirect). PMID 10937998
FZD1 up-regulates the activity of DVL1 by binding. PMID 22944199
FZD1 up-regulates the activity of DVL2 by binding. PMID 23151663
FZD1 up-regulates the activity of DVL3 by binding. PMID 23151663